MNXR206373: reaction in the MetaNetX namespace

Reaction: phosphatidylinositol 4,5-bisphosphate + ADP = 1-phosphatidyl-1D-myo-inositol 5-phosphate(3-) + ATP
Not balanced or not checked.

The same reaction in each source database:
- VMH PI5P4K: ATP + 1-phosphatidyl-1D-myo-inositol 5-phosphate(3-) => h + ADP + phosphatidylinositol 4,5-bisphosphate
- VMH PI5P4Kn: ATP + 1-phosphatidyl-1D-myo-inositol 5-phosphate(3-) => h + ADP + phosphatidylinositol 4,5-bisphosphate
- VMH RE2972R: ATP + 1-phosphatidyl-1D-myo-inositol 5-phosphate(3-) => ADP + h + phosphatidylinositol 4,5-bisphosphate
